Type: protein
Organism: Homo sapiens

Curated causal relations that act on it:
Ub:E2 (complex: E2 conjugating enzyme, Ubiquitin) up-regulates the activity of [this protein] by ubiquitination.
  Evidence (PMID 34199813; Homo sapiens): The ubiquitination process is mediated sequentially by three classes of enzymes consisting of a Ub-activating enzyme E1, a Ub-conjugating enzyme E2, and a Ub ligase E3. Ub is first activated by E1 in an adenosine 5′-triphosphate (ATP)-dependent manner t

CCR4-NOT complex (complex: CNOT1, CNOT3, CNOT4, CNOT9, CNOT6L, TNKS1BP1, CNOT10, CNOT2, CNOT8, CNOT7, CNOT11, CNOT6) represses the expression of [this protein] by post transcriptional regulation.
  Evidence (PMID 31320642; Homo sapiens): In addition to its role in bulk mRNA decay, CCR4-NOT can also catalyze the deadenylation or promote translational repression of specific mRNA targets to which it is recruited by RNA binding proteins, such as Nanos, Roquin and Puf/Pumilio proteins

Regulated entity: RC3H1
Identifier: Q5TC82
Protein name: Roquin-1